nob (ZFIN:ZDB-GENE-070117-2232)
GO-CAM causal activity model. Organism: Danio rerio.

Annotated activities:
- ZDB-GENE-070117-2232 acts causally upstream of or within developmental pigmentation [mutant phenotype: PMID 9007256]